Pon1, paraoxonase 1 (Mus musculus)

Lipid-related gene in the LIPID MAPS Proteome Database (LMP003908). Gene ID 18979. UniProt P52430.

Synonyms: Pon
Alternate names: serum paraoxonase/arylesterase 1; PON 1; A-esterase 1; aromatic esterase 1; serum aryldialkylphosphatase 1
Map Location: 6 A2 6 1.99 cM
EC Number: 3.1.1.2
Catalytic Activity: An aryl dialkyl phosphate + H(2)O = dialkyl phosphate + an aryl alcohol. {ECO:0000269 PubMed:15963993}.
Catalytic Activity: An N-acyl-L-homoserine lactone + H(2)O = an N- acyl-L-homoserine. {ECO:0000269 PubMed:15963993}.
Catalytic Activity: A phenyl acetate + H(2)O = a phenol + acetate. {ECO:0000269 PubMed:15963993}.
Cofactor: Name=Ca(2+); Xref=ChEBI:CHEBI:29108; Evidence={ECO:0000250}; Note=Binds 2 calcium ions per subunit. {ECO:0000250};
Function: Hydrolyzes the toxic metabolites of a variety of organophosphorus insecticides. Capable of hydrolyzing a broad spectrum of organophosphate substrates and lactones, and a number of aromatic carboxylic acid esters. Mediates an enzymatic protection of low density lipoproteins against oxidative modification (By similarity). {ECO:0000250}.
Ptm: The signal sequence is not cleaved. {ECO:0000250}.
Similarity: Belongs to the paraoxonase family. {ECO:0000305}.
Subcellular Location: Secreted, extracellular space.
Subunit: Homodimer. Interacts with CLU (By similarity). {ECO:0000250}.
Tissue Specificity: Plasma, liver, kidney, heart, brain, small intestine and lung. In the plasma, associated with HDL.
KEGG pathways: Metabolic pathways
BioCyc pathways: paraoxon degradation; parathion degradation
GO function: aryldialkylphosphatase activity (ISS); arylesterase activity (ISS); calcium ion binding (ISS); high-density lipoprotein particle binding (TAS); phospholipid binding (IEA)
GO process: aromatic compound catabolic process (IEA); blood circulation (TAS); carboxylic acid catabolic process (IEA); cholesterol metabolic process (IMP); dephosphorylation (ISS); organophosphate catabolic process (IEA); phosphatidylcholine metabolic process (IEA); positive regulation of binding (IEA); positive regulation of cholesterol efflux (IEA); positive regulation of transporter activity (IEA); response to toxic substance (IMP)
GO component: blood microparticle (IEA); extracellular vesicular exosome (IEA); intracellular membrane-bounded organelle (IEA); spherical high-density lipoprotein particle (IEA)
Domains: Arylesterase; Paraoxonase1; Six-bladed beta-propeller, TolB-like